# Iron(III) transport system
KEGG module M00190
Class: Structural complex > Environmental information processing > Mineral and organic ion transport system
This entry has been withdrawn from the current release.

Required orthologs, block by block
Step 1: complex of iron(III) transport system substrate-binding protein (afuA, fbpA, K02012) + iron(III) transport system permease protein (afuB, fbpB, K02011) + iron(III) transport system ATP-binding protein (afuC, fbpC, K02010) Genes: E. coli afuC.

Logical definition
K02012+K02011+K02010

Pathways
ABC transporters

Comment
Stoichiometry: 1:2:2
Substrate: Fe3+ [CPD:C14819]

References
Adhikari P et al. Biochemical characterization of a Haemophilus influenzae periplasmic iron transport operon. J Biol Chem 270:25142-9 (1995) PMID:7559648 [ferric iron]
Faraldo-Gomez JD and Sansom MS. Acquisition of siderophores in gram-negative bacteria. Nat Rev Mol Cell Biol 4:105-16 (2003)
